SynGO synapse annotation of C1ql3
GO-CAM causal activity model. Organism: Mus musculus.
Rationale: In Fig 1D super-resolution structured illumination (SIM) microscopy is used to localize C1ql3 between presynaptic Bassoon and postsynaptic PSD-95 immunoreactivities.. Experimental description: Endogenous C1ql2, C1ql3, and GluK2/3 immunoreactivities in WT hippocampus. Arrows indicate CA3 stratum lucidum. Insets show immunoreactivity in mice lacking a corresponding gene to confirm antibody specificity. (Legend Fig. 1A, p. 754)

Annotated activities:
1. activity of C1ql3 [immunodetection assay, super-resolution microscopy: PMID 27133466]
   occurs in: synaptic cleft (part of hippocampal mossy fiber to CA3 synapse) [PMID 27133466]

Gene products: C1ql3